One subsystem of hanpo-GEM, a genome-scale metabolic model of Ogataea polymorpha: 70 reactions and 63 genes.

1. 3-methyl-2-oxobutanoate decarboxylase, EC 4.1.1.-, 4.1.1.1, 4.1.1.43, 4.1.1.74
   3-methyl-2-oxobutanoate + H+ -> CO2 + isobutyraldehyde  (cytoplasm)
   Genes: Hanpo2_13455 or Hanpo2_95297 or Hanpo2_99052
   Evidence: PMID 12902239

2. aldehyde dehydrogenase (isobutyl alcohol, NAD), EC 1.1.1.-, 1.1.1.1, 1.1.1.284
   H+ + isobutyraldehyde + NADH -> isobutanol + NAD  (cytoplasm)
   Genes: Hanpo2_15412 or Hanpo2_82460 or Hanpo2_97210
   Evidence: PMID 12702265

3. aldehyde dehydrogenase (isobutyl alcohol, NADP), EC 1.1.1.2
   H+ + isobutyraldehyde + NADPH -> isobutanol + NADP(+)  (cytoplasm)
   Genes: Hanpo2_15478 or Hanpo2_15480 or Hanpo2_16382 or Hanpo2_16921 or Hanpo2_81378
   Evidence: PMID 11742541, 12423374

4. aldehyde dehydrogenase (acetaldehyde, NADP), EC 1.2.1.4
   acetaldehyde + H2O + NADP(+) -> acetate + 2 H+ + NADPH  (cytoplasm)
   Genes: Hanpo2_16609 or Hanpo2_16764 or Hanpo2_50694 or Hanpo2_92047 or Hanpo2_92307 or Hanpo2_94101
   Evidence: PMID 15256563

5. acetyl-CoA synthetase, EC 6.2.1.1
   acetate + ATP + CoA -> acetyl-CoA + AMP + diphosphate  (cytoplasm)
   Genes: Hanpo2_15301 or Hanpo2_15387
   Evidence: PMID 8910545

6. aldehyde dehydrogenase (indole-3-acetaldehyde, NADP), EC 1.2.1.4
   H2O + indol-3-ylacetaldehyde + NADP(+) -> 2 H+ + indole-3-acetate + NADPH  (cytoplasm)
   Genes: Hanpo2_16609 or Hanpo2_16764 or Hanpo2_50694 or Hanpo2_92047 or Hanpo2_92307 or Hanpo2_94101

7. 3-methyl-2-oxopentanoate decarboxylase, EC 4.1.1.-, 4.1.1.1, 4.1.1.43, 4.1.1.74
   (S)-3-methyl-2-oxopentanoate + H+ -> 2-methylbutanal + CO2  (cytoplasm)
   Genes: Hanpo2_13455 or Hanpo2_95297 or Hanpo2_99052
   Evidence: PMID 12902239

8. aldehyde dehydrogenase (2-methylbutanol, NAD), EC 1.1.1.-, 1.1.1.1, 1.1.1.284
   2-methylbutanal + H+ + NADH -> 2-methylbutanol + NAD  (cytoplasm)
   Genes: Hanpo2_15412 or Hanpo2_82460 or Hanpo2_97210
   Evidence: PMID 12702265

9. aldehyde dehydrogenase (2-methylbutanol, NADP), EC 1.1.1.-, 1.1.1.2
   2-methylbutanal + H+ + NADPH -> 2-methylbutanol + NADP(+)  (cytoplasm)
   Genes: Hanpo2_15351 or Hanpo2_15478 or Hanpo2_15480 or Hanpo2_15489 or Hanpo2_15624 or Hanpo2_16382 or Hanpo2_16387 or Hanpo2_16921 or Hanpo2_17038 or Hanpo2_81143 or Hanpo2_81378
   Evidence: PMID 12210903, 12423374

10. 4-methyl-2-oxopentanoate decarboxylase, EC 4.1.1.-
   4-methyl-2-oxopentanoate + H+ -> 3-methylbutanal + CO2  (cytoplasm)
   Genes: Hanpo2_99052
   Evidence: PMID 12902239

11. aldehyde dehydrogenase (isoamyl alcohol, NAD), EC 1.1.1.-, 1.1.1.1, 1.1.1.284
   3-methylbutanal + H+ + NADH -> isoamylol + NAD  (cytoplasm)
   Genes: Hanpo2_15412 or Hanpo2_82460 or Hanpo2_97210
   Evidence: PMID 12702265

12. aldehyde dehydrogenase (isoamyl alcohol, NADP), EC 1.1.1.2
   3-methylbutanal + H+ + NADPH -> isoamylol + NADP(+)  (cytoplasm)
   Genes: Hanpo2_15478 or Hanpo2_15480 or Hanpo2_16382 or Hanpo2_16921 or Hanpo2_81378
   Evidence: PMID 11742541, 12423374

13. acetyl-CoA synthetase nuclear, EC 6.2.1.1
   acetate + ATP + CoA -> acetyl-CoA + AMP + diphosphate  (nucleus)
   Genes: Hanpo2_15301 or Hanpo2_15387
   Evidence: PMID 16857587

14. mitochondrial alcohol dehydrogenase, EC 1.1.1.1
   acetaldehyde + H+ + NADH -> ethanol + NAD  (mitochondrion)
   Genes: Hanpo2_15412 or Hanpo2_82460 or OLD_rhto_RHTO_04708
   Evidence: PMID 12499363

15. aldehyde dehydrogenase (2-methylbutanol, NAD), EC 1.1.1.1
   2-methylbutanal + H+ + NADH -> 2-methylbutanol + NAD  (mitochondrion)
   Genes: Hanpo2_15412 or Hanpo2_82460 or OLD_rhto_RHTO_04708
   Evidence: PMID 12499363

16. aldehyde dehydrogenase (2-phenylethanol, NAD), EC 1.1.1.-, 1.1.1.1, 1.1.1.284
   H+ + NADH + phenylacetaldehyde -> 2-phenylethanol + NAD  (cytoplasm)
   Genes: Hanpo2_15412 or Hanpo2_82460 or Hanpo2_97210
   Evidence: PMID 12702265

17. aldehyde dehydrogenase (2-phenylethanol, NAD), EC 1.1.1.1
   H+ + NADH + phenylacetaldehyde -> 2-phenylethanol + NAD  (mitochondrion)
   Genes: Hanpo2_15412 or Hanpo2_82460 or OLD_rhto_RHTO_04708
   Evidence: PMID 12499363

18. aldehyde dehydrogenase (2-phenylethanol, NADP), EC 1.1.1.2
   H+ + NADPH + phenylacetaldehyde -> 2-phenylethanol + NADP(+)  (cytoplasm)
   Genes: Hanpo2_15478 or Hanpo2_15480 or Hanpo2_16382 or Hanpo2_16921 or Hanpo2_81378
   Evidence: PMID 11742541, 12423374

19. aldehyde dehydrogenase (3-aminopropanal, NAD), EC 1.2.1.3
   3-aminopropanal + H2O + NAD -> beta-alanine + 2 H+ + NADH  (cytoplasm)
   Genes: Hanpo2_16764 or Hanpo2_50694 or Hanpo2_92047 or Hanpo2_92307 or Hanpo2_94101 or Hanpo2_98060 or OLD_rhto_RHTO0S_21e01882g
   Evidence: PMID 12586697

20. aldehyde dehydrogenase (acetylaldehyde, NAD), EC 1.2.1.5
   acetaldehyde + H2O + NAD -> acetate + 2 H+ + NADH  (mitochondrion)
   Genes: Hanpo2_16764 or Hanpo2_50694 or Hanpo2_92047 or Hanpo2_92307 or Hanpo2_94101
   Evidence: PMID 15256563

21. acetyl-CoA synthetase, EC 6.2.1.1
   acetate + ATP + CoA -> acetyl-CoA + AMP + diphosphate  (mitochondrion)
   Genes: Hanpo2_15301 or Hanpo2_15387

22. aldehyde dehydrogenase (acetylaldehyde, NADP), EC 1.2.1.5
   acetaldehyde + H2O + NADP(+) -> acetate + 2 H+ + NADPH  (mitochondrion)
   Genes: Hanpo2_16609 or Hanpo2_16656 or Hanpo2_16764 or Hanpo2_50694 or Hanpo2_92047 or Hanpo2_92307 or Hanpo2_94101
   Evidence: PMID 15256563

23. aldehyde dehydrogenase (indole-3-acetaldehyde, NAD), EC 1.2.1.5
   H2O + indol-3-ylacetaldehyde + NAD -> 2 H+ + indole-3-acetate + NADH  (mitochondrion)
   Genes: Hanpo2_16764 or Hanpo2_50694 or Hanpo2_92047 or Hanpo2_92307 or Hanpo2_94101

24. aldehyde dehydrogenase (indole-3-acetaldehyde, NADP), EC 1.2.1.5
   H2O + indol-3-ylacetaldehyde + NADP(+) -> 2 H+ + indole-3-acetate + NADPH  (mitochondrion)
   Genes: Hanpo2_16609 or Hanpo2_16656 or Hanpo2_16764 or Hanpo2_50694 or Hanpo2_92047 or Hanpo2_92307 or Hanpo2_94101
   Evidence: PMID 9675847

25. aldehyde dehydrogenase (isoamyl alcohol, NAD), EC 1.1.1.1
   3-methylbutanal + H+ + NADH -> isoamylol + NAD  (mitochondrion)
   Genes: Hanpo2_15412 or Hanpo2_82460 or OLD_rhto_RHTO_04708
   Evidence: PMID 12499363

26. aldehyde dehydrogenase (isobutyl alcohol, NAD), EC 1.1.1.1
   H+ + isobutyraldehyde + NADH -> isobutanol + NAD  (mitochondrion)
   Genes: Hanpo2_15412 or Hanpo2_82460 or OLD_rhto_RHTO_04708
   Evidence: PMID 12499363

27. aldehyde dehydrogenase (phenylacetaldehyde, NAD), EC 1.2.1.3
   H2O + NAD + phenylacetaldehyde -> 2 H+ + NADH + phenylacetic acid  (cytoplasm)
   Genes: Hanpo2_16764 or Hanpo2_50694 or Hanpo2_92047 or Hanpo2_92307 or Hanpo2_94101
   Evidence: PMID 8801420

28. aldehyde dehydrogenase (tryptophol, NAD), EC 1.1.1.1
   H+ + indol-3-ylacetaldehyde + NADH -> NAD + tryptophol  (mitochondrion)
   Genes: Hanpo2_15412 or Hanpo2_82460 or OLD_rhto_RHTO_04708
   Evidence: PMID 12499363

29. Aminobutyraldehyde dehydrogenase, EC 1.2.1.5
   4-aminobutanal + H2O + NAD -> gamma-aminobutyrate + 2 H+ + NADH  (mitochondrion)
   Genes: Hanpo2_16764 or Hanpo2_50694 or Hanpo2_92047 or Hanpo2_92307 or Hanpo2_94101

30. D-fructose 1-phosphate D-glyceraldehyde-3-phosphate-lyase, EC 4.1.2.13
   D-fructose 1-phosphate <-> D-glyceraldehyde + dihydroxyacetone phosphate  (cytoplasm)
   Genes: Hanpo2_100096

31. fructose-bisphosphate aldolase, EC 4.1.2.13
   D-fructose 1,6-bisphosphate <-> dihydroxyacetone phosphate + glyceraldehyde 3-phosphate  (cytoplasm)
   Genes: Hanpo2_100096
   Evidence: PMID 8435847

32. sedoheptulose 1,7-bisphosphate D-glyceraldehyde-3-phosphate-lyase, EC 4.1.2.13
   sedoheptulose 1,7-bisphosphate <-> D-erythrose 4-phosphate + dihydroxyacetone phosphate  (cytoplasm)
   Genes: Hanpo2_100096

33. triose-phosphate isomerase, EC 5.3.1.1
   dihydroxyacetone phosphate <-> glyceraldehyde 3-phosphate  (cytoplasm)
   Genes: Hanpo2_44849
   Evidence: PMID 6759603

34. glyceraldehyde-3-phosphate dehydrogenase, EC 1.2.1.12
   glyceraldehyde 3-phosphate + NAD + phosphate <-> 1,3-bisphospho-D-glycerate + H+ + NADH  (cytoplasm)
   Genes: Hanpo2_89929 or OLD_rhto_RHTO0S_19e00408g
   Evidence: PMID 3905788

35. diphosphoglyceromutase, EC 5.4.2.11
   1,3-bisphospho-D-glycerate <-> 2,3-bisphospho-D-glyceric acid + H+  (cytoplasm)
   Genes: Hanpo2_11645 or Hanpo2_82924 or OLD_rhto_RHTO_04793
   Evidence: PMID 6313356

36. phosphoglycerate kinase, EC 2.7.2.3
   1,3-bisphospho-D-glycerate + ADP <-> 3-phosphonato-D-glycerate(3-) + ATP  (cytoplasm)
   Genes: Hanpo2_102344 or OLD_rhto_RHTO0S_30e00254g
   Evidence: PMID 6347186

37. phosphoglycerate mutase, EC 5.4.2.11
   3-phosphonato-D-glycerate(3-) <-> 2-phospho-D-glyceric acid  (cytoplasm)
   Genes: Hanpo2_11645 or Hanpo2_15189 or Hanpo2_82924 or OLD_rhto_RHTO_04793
   Evidence: PMID 3033435

38. enolase, EC 4.2.1.11
   2-phospho-D-glyceric acid <-> H2O + phosphoenolpyruvate  (cytoplasm)
   Genes: Hanpo2_25347
   Evidence: PMID 7520111

39. pyruvate kinase, EC 2.7.1.40
   ADP + H+ + phosphoenolpyruvate -> ATP + pyruvate  (cytoplasm)
   Genes: Hanpo2_15725
   Evidence: PMID 6185493

40. pyruvate decarboxylase, EC 4.1.1.-, 4.1.1.1, 4.1.1.43, 4.1.1.74
   H+ + pyruvate -> acetaldehyde + CO2  (cytoplasm)
   Genes: Hanpo2_13455 or Hanpo2_95297 or Hanpo2_99052

41. acetaldehyde condensation, EC 4.1.1.-, 4.1.1.1, 4.1.1.43, 4.1.1.74
   2 acetaldehyde -> (R)-acetoin  (cytoplasm)
   Genes: Hanpo2_13455 or Hanpo2_95297 or Hanpo2_99052
   Evidence: PMID 12902239

42. pyruvate decarboxylase (acetoin-forming), EC 4.1.1.-, 4.1.1.1, 4.1.1.43, 4.1.1.74
   acetaldehyde + H+ + pyruvate -> (R)-acetoin + CO2  (cytoplasm)
   Genes: Hanpo2_13455 or Hanpo2_95297 or Hanpo2_99052
   Evidence: PMID 12902239

43. alcohol dehydrogenase, (acetaldehyde to ethanol), EC 1.1.1.1
   acetaldehyde + H+ + NADH -> ethanol + NAD  (cytoplasm)
   Genes: Hanpo2_15412 or Hanpo2_82460
   Evidence: PMID 12499363

44. alcohol dehydrogenase (ethanol to acetaldehyde), EC 1.1.1.1
   ethanol + NAD -> acetaldehyde + H+ + NADH  (cytoplasm)
   Genes: Hanpo2_15412 or Hanpo2_82460 or OLD_rhto_RHTO_00513
   Evidence: PMID 12702265

45. acetaldehyde dehydrogenase, EC 1.2.1.3
   acetaldehyde + H2O + NAD -> acetate + H+ + NADH  (cytoplasm)
   Genes: Hanpo2_16609 or Hanpo2_16656 or Hanpo2_16764 or Hanpo2_50694 or Hanpo2_92047 or Hanpo2_92307 or Hanpo2_94101 or Hanpo2_98060 or OLD_rhto_RHTO0S_21e01882g

46. formaldehyde dehydrogenase, EC 1.1.1.-, 1.1.1.1, 1.1.1.284
   formaldehyde + glutathione + NAD -> H+ + NADH + S-formylglutathione  (cytoplasm)
   Genes: Hanpo2_97210

47. glycine cleavage system, EC 1.4.4.2, 1.8.1.4, 2.1.2.10
   L-glycine + NAD + THF -> 5,10-methylenetetrahydrofolate + ammonium + CO2 + NADH  (mitochondrion)
   Genes: OLD_sce_YAL044C and Hanpo2_15592 and Hanpo2_91309 and Hanpo2_15589

48. hexokinase (D-fructose:ATP), EC 2.7.1.1
   ATP + D-fructose -> ADP + D-fructose 6-phosphate + H+  (cytoplasm)
   Genes: Hanpo2_51058 or Hanpo2_99403

49. glucose-6-phosphate isomerase, EC 5.3.1.9
   D-glucose 6-phosphate <-> D-fructose 6-phosphate  (cytoplasm)
   Genes: Hanpo2_15567
   Evidence: PMID 8435847

50. phosphofructokinase, EC 2.7.1.11
   ATP + D-fructose 6-phosphate -> ADP + D-fructose 1,6-bisphosphate + H+  (cytoplasm)
   Genes: (Hanpo2_15722 or Hanpo2_16992) or ((Hanpo2_15722 or Hanpo2_16992) and (Hanpo2_15722 or Hanpo2_16992))
   Evidence: PMID 3007939

51. fructose-bisphosphatase, EC 3.1.3.11
   D-fructose 1,6-bisphosphate + H2O -> D-fructose 6-phosphate + phosphate  (cytoplasm)
   Genes: Hanpo2_16585

52. hexokinase (D-glucose:ATP), EC 2.7.1.1, 2.7.1.2
   ATP + D-glucose -> ADP + D-glucose 6-phosphate + H+  (cytoplasm)
   Genes: Hanpo2_51058 or Hanpo2_99403
   Evidence: PMID 6394965

53. phosphoglucomutase, EC 5.4.2.2
   D-glucose 6-phosphate <-> D-glucose 1-phosphate  (cytoplasm)
   Genes: Hanpo2_102034
   Evidence: PMID 18042468, 8119301

54. hexokinase (D-mannose:ATP), EC 2.7.1.1
   ATP + D-mannose -> ADP + D-mannose 6-phosphate + H+  (cytoplasm)
   Genes: Hanpo2_51058 or Hanpo2_99403

55. indole-3-pyruvate decarboxylase, EC 4.1.1.-, 4.1.1.1, 4.1.1.43, 4.1.1.74
   H+ + indole-3-pyruvate -> CO2 + indol-3-ylacetaldehyde  (cytoplasm)
   Genes: Hanpo2_13455 or Hanpo2_95297 or Hanpo2_99052
   Evidence: PMID 12902239

56. aldehyde dehydrogenase (tryptophol, NAD), EC 1.1.1.-, 1.1.1.1, 1.1.1.284
   H+ + indol-3-ylacetaldehyde + NADH -> NAD + tryptophol  (cytoplasm)
   Genes: Hanpo2_15412 or Hanpo2_82460 or Hanpo2_97210
   Evidence: PMID 12702265

57. phosphoenolpyruvate carboxykinase, EC 4.1.1.49
   ATP + oxaloacetate -> ADP + CO2 + phosphoenolpyruvate  (cytoplasm)
   Genes: Hanpo2_9224

58. phosphopentomutase, EC 5.4.2.2, 5.4.2.7
   alpha-D-ribose 1-phosphate(2-) <-> ribose-5-phosphate  (cytoplasm)
   Genes: Hanpo2_102034 or Hanpo2_75847

59. pyruvate dehydrogenase, EC 1.2.4.1, 1.8.1.4, 2.3.1.12
   CoA + NAD + pyruvate -> acetyl-CoA + CO2 + NADH  (mitochondrion)
   Genes: (Hanpo2_15670 and Hanpo2_16822 and Hanpo2_91309 and Hanpo2_16409 and Hanpo2_15951) or OLD_rhto_RHTO_03059
   Evidence: PMID 8433986

60. tetrahydrofolate aminomethyltransferase, EC 1.4.4.2, 1.8.1.4, 2.1.2.10
   5,10-methenyl-THF + H2O -> 5-formyltetrahydrofolic acid + H+  (mitochondrion)
   Genes: OLD_sce_YAL044C and Hanpo2_15592 and Hanpo2_91309 and Hanpo2_15589

61. glycine-cleavage complex (lipoamide), EC 1.4.4.2, 1.8.1.4, 2.1.2.10
   H+ + L-glycine + lipoamide -> CO2 + S(8)-aminomethyldihydrolipoamide  (mitochondrion)
   Genes: OLD_sce_YAL044C and Hanpo2_15592 and Hanpo2_91309 and Hanpo2_15589

62. glycine-cleavage system (lipoamide), EC 1.4.4.2, 1.8.1.4, 2.1.2.10
   S(8)-aminomethyldihydrolipoamide + THF -> 5,10-methylenetetrahydrofolate + ammonium + dihydrolipoamide  (mitochondrion)
   Genes: OLD_sce_YAL044C and Hanpo2_15592 and Hanpo2_91309 and Hanpo2_15589

63. glycine-cleavage complex (lipoamide), EC 1.2.4.2, 1.4.4.2, 1.8.1.4, 2.1.2.10, 2.3.1.61
   dihydrolipoamide + NAD -> H+ + lipoamide + NADH  (mitochondrion)
   Genes: (OLD_sce_YAL044C and Hanpo2_15592 and Hanpo2_91309 and Hanpo2_15589) or (Hanpo2_17478 and Hanpo2_91309 and Hanpo2_17421)

64. oxoglutarate dehydrogenase (lipoamide), EC 1.2.4.2, 1.8.1.4, 2.3.1.61
   2-oxoglutarate + H+ + lipoamide -> CO2 + S(8)-succinyldihydrolipoamide  (mitochondrion)
   Genes: Hanpo2_17478 and Hanpo2_91309 and Hanpo2_17421
   Evidence: PMID 10224250

65. oxoglutarate dehydrogenase (dihydrolipoamide S-succinyltransferase), EC 1.2.4.2, 1.8.1.4, 2.3.1.61
   CoA + S(8)-succinyldihydrolipoamide -> dihydrolipoamide + succinyl-CoA  (mitochondrion)
   Genes: Hanpo2_17478 and Hanpo2_91309 and Hanpo2_17421
   Evidence: PMID 2178788

66. glycine-cleavage complex (lipoylprotein), EC 1.4.4.2, 1.8.1.4, 2.1.2.10
   H+ + L-glycine + lipoylprotein -> CO2 + S(8)-aminomethyldihydrolipoylprotein  (mitochondrion)
   Genes: OLD_sce_YAL044C and Hanpo2_15592 and Hanpo2_91309 and Hanpo2_15589

67. glycine-cleavage complex (lipoylprotein), EC 1.4.4.2, 1.8.1.4, 2.1.2.10
   S(8)-aminomethyldihydrolipoylprotein + THF -> 5,10-methylenetetrahydrofolate + ammonium + dihydrolipoylprotein  (mitochondrion)
   Genes: OLD_sce_YAL044C and Hanpo2_15592 and Hanpo2_91309 and Hanpo2_15589

68. glycine-cleavage complex (lipoylprotein), EC 1.4.4.2, 1.8.1.4, 2.1.2.10
   dihydrolipoylprotein + NAD -> H+ + lipoylprotein + NADH  (mitochondrion)
   Genes: OLD_sce_YAL044C and Hanpo2_15592 and Hanpo2_91309 and Hanpo2_15589

69. phosphofructokinase (s7p), EC 2.7.1.11
   ATP + sedoheptulose 7-phosphate -> ADP + H+ + sedoheptulose 1,7-bisphosphate  (cytoplasm)
   Genes: (Hanpo2_15722 or Hanpo2_16992) or ((Hanpo2_15722 or Hanpo2_16992) and (Hanpo2_15722 or Hanpo2_16992))

70. sedoheptulose bisphosphatase, EC 3.1.3.37
   sedoheptulose 1,7-bisphosphate -> phosphate + sedoheptulose 7-phosphate  (cytoplasm)
   Genes: Hanpo2_98346
   Evidence: PMID 21663798, 22672422

Genes: Hanpo2_13455, Hanpo2_95297, Hanpo2_99052, Hanpo2_15301, Hanpo2_15387, Hanpo2_15412, Hanpo2_82460, OLD_rhto_RHTO_00513, OLD_rhto_RHTO_04708, Hanpo2_97210, Hanpo2_15351, Hanpo2_15478, Hanpo2_15480, Hanpo2_15489, Hanpo2_15624, Hanpo2_16382, Hanpo2_16387, Hanpo2_16921, Hanpo2_17038, Hanpo2_81143, Hanpo2_81378, Hanpo2_16764, Hanpo2_50694, Hanpo2_92047, Hanpo2_92307, Hanpo2_94101, Hanpo2_98060, OLD_rhto_RHTO0S_21e01882g, Hanpo2_16609, Hanpo2_16656, Hanpo2_100096, Hanpo2_11645, Hanpo2_82924, OLD_rhto_RHTO_04793, Hanpo2_25347, Hanpo2_16585, Hanpo2_15567, Hanpo2_89929, OLD_rhto_RHTO0S_19e00408g, OLD_sce_YAL044C, Hanpo2_15592, Hanpo2_91309, Hanpo2_15589, Hanpo2_17478, Hanpo2_17421, Hanpo2_51058, Hanpo2_99403, Hanpo2_9224, Hanpo2_15722, Hanpo2_16992, Hanpo2_102034, Hanpo2_102344, OLD_rhto_RHTO0S_30e00254g, Hanpo2_15189, Hanpo2_75847, Hanpo2_15670, Hanpo2_16822, Hanpo2_16409, Hanpo2_15951, OLD_rhto_RHTO_03059, Hanpo2_15725, Hanpo2_44849, Hanpo2_98346

Subsystem: Gluconeogenesis